Protein lipoylation via exogenous pathway in Pectobacterium carotovorum subsp. carotovorum (strain PC1)

Class: Protein modification

Sub-pathway: protein N(6)-(lipoyl)lysine from lipoate
Step 1 of 2: Lipoate-protein ligase A, gene lplA (PC1_2465), UniProt C6DKP5, EC 6.3.1.20
  L-lysyl-[lipoyl-carrier protein] + (R)-lipoate + ATP = N(6)-[(R)-lipoyl]-L-lysyl-[lipoyl-carrier protein] + AMP + diphosphate + H(+) [RHEA:49288]
  Location: Cytoplasm
  Function: Catalyzes both the ATP-dependent activation of exogenously supplied lipoate to lipoyl-AMP and the transfer of the activated lipoyl onto the lipoyl domains of lipoate-dependent enzymes.
  Evidence for the pathway: by sequence model
Step 2 of 2: Lipoate-protein ligase A, gene lplA (PC1_2465), UniProt C6DKP5, EC 6.3.1.20
  L-lysyl-[lipoyl-carrier protein] + (R)-lipoate + ATP = N(6)-[(R)-lipoyl]-L-lysyl-[lipoyl-carrier protein] + AMP + diphosphate + H(+) [RHEA:49288]
  Location: Cytoplasm
  Function: Catalyzes both the ATP-dependent activation of exogenously supplied lipoate to lipoyl-AMP and the transfer of the activated lipoyl onto the lipoyl domains of lipoate-dependent enzymes.
  Evidence for the pathway: by sequence model
